Pathway figure: SOS1 Gain of Function Variants in Dilated Cardiomyopathy
Paper: SOS1 Gain of Function Variants in Dilated Cardiomyopathy. Jason R. Cowan, et al. Circ Genom Precis Med. ;13(4):e002892-e002892. PMC7462086, F2
Candidate Homo sapiens genes, from OCR of the figure and alias matching: SOS1, CS, BRAF, RAF1, GRB2, MAP2K1, HGF

Caption: SOS1 activity is governed by complex interactions between six distinct functional domains. (A) SOS1 activity is natively suppressed by a primary auto-inhibitory unit comprised of the N-terminal histone-like fold (HF), Dbl homology (DH) domain, and pleckstrin homology (PH) domains and by secondary mechanisms facilitated by the proline-rich (PR) tail. This closed conformation blocks access of RAS to dual binding sites in the SOS1 catalytic core, comprised of the RAS-exchange motif (REM) and CDC25 domain. (B) Growth factor binding facilitates activation of receptor tyrosine kinases (RTKs) and recruitment of SOS1 to the membrane via direct interaction of the PR tail with GRB2, itself bound to phosphorylated tyrosine residues on the activated RTKs. Secondary membrane associations are further provided by the HF and PH domains via phosphatidylinositol 4,5-bisphosphate (PIP2) and phosphatidic acid (PA). Alleviation of repression by these interactions permit RAS binding to a distal binding site in the REM, initiating additional allosteric changes that recruit a second RAS molecule to the adjacent CDC25 catalytic site. Following GDP/GTP exchange, SOS1 remains strongly associated with the membrane, facilitating recruitment and activation of additional RAS molecules. (C) Simplified overview of RAS signaling pathways and associated disease phenotypes. Solid arrows represent individual steps in the ERK signaling cascade. Hatched arrows represent steps in alternate RAS-mediated AKT and JNK signaling pathways. Disease phenotypes associated with activating variants in individual pathway components are listed in italics. Affected genes are indicated in brackets. Additional abbreviations: CFC, Cardiofaciocutaneous syndrome; CS, Costello syndrome; DCM, Dilated cardiomyopathy; HCM, Hypertrophic cardiomyopathy; HGF, Hereditary gingival fibromatosis; MAP2K, Mitogen-activated protein kinase kinase; MAP3K, Mitogen-activated protein kinase kinase kinase, NS, Noonan syndrome; NSML, Noonan syndrome with multiple lentigines.
